Autophageal mechanism and stages
Effects of Physical Exercise on Autophagy and Apoptosis in Aged Brain: Human and Animal Studies. Diana Zukas Andreotti, et al. Front Nutr. 2020;7:94. PMC7399146, F3

Autophageal mechanism and stages. (A) Pro-autophagic signaling induces ULK1 activation and Beclin-1 complex, activating the ATG machinery, thereby initiating the autophagy stages consisting of initiation, elongation, closure and autophagosome formation, autophagosome fusion with lysosome and degradation. (B) Physical exercise causes a decrease in the ATP/AMP ratio by activating AMPK. AMPK inhibits the mTOR pathway, so ULK Ser757 phosphorylation will be decreased and it may interact with AMPK and be activated by phosphorylation on Ser317. AMPK phosphorylated ULK1 becomes active and may initiate autophagy. PI3K activation occurs culminating in increased expression of autophagy-related proteins (Atg12, Atg5, Atg16). AMPK also promotes signaling of autophagy-related transcription factors (FOXOs), thereby increasing the expression of autophagy-related proteins (Atg12, Atg5, Atg16, LC3-II). Atg, autophagy-related protein; ATP/AMP, adenosine triphosphate/adenosine monophosphate; AMPK, AMP-activated protein kinase; Beclin-1, autophagy-related protein; FOXO, Forkhead box O; LC3II, microtubule-associated protein 1 light chain 3–form II; mTOR, mammalian target of rapamycin; PI3K, Phosphatidylinositol 3-kinase; UKL1, Unc-51-like kinase 1.

Automatic matches of the figure's words to Homo sapiens gene names (unchecked): MTOR, ULK1, ATG12, ATG5
Automatic matches of the figure's words to Mus musculus gene names (unchecked): Mtor, Ulk1, Atg12, Atg5
